MNXR141366: cinnamyl-alcohol:NADP+ oxidoreductase

Reaction: H(+) (MNXM1) + (E)-caffeyl aldehyde (MNXM4498) + NADPH (MNXM738702) = NADP(+) (MNXM5) + (E)-caffeyl alcohol (MNXM739671)
Mass and charge balanced.
Compounds:
- H(+) (MNXM1; mnx:PROTON), H, charge 1, SMILES [H+]
- (E)-caffeyl aldehyde (MNXM4498; chebi:28323), C9H8O3, charge 0, SMILES O=C/C=C/C1=CC(O)=C(O)C=C1
- NADPH (MNXM738702; chebi:57783), C21H26N7O17P3, charge -4, SMILES NC(=O)C1=CN([C@@H]2O[C@H](COP(=O)([O-])OP(=O)([O-])OC[C@H]3O[C@@H](N4C=NC5=C4N=CN=C5N)[C@H](OP(=O)([O-])[O-])[C@@H]3O)[C@@H](O)[C@H]2O)C=CC1
- NADP(+) (MNXM5; chebi:58349), C21H25N7O17P3, charge -3, SMILES NC(=O)C1=CC=C[N+]([C@@H]2O[C@H](COP(=O)([O-])OP(=O)([O-])OC[C@H]3O[C@@H](N4C=NC5=C4N=CN=C5N)[C@H](OP(=O)([O-])[O-])[C@@H]3O)[C@@H](O)[C@H]2O)=C1
- (E)-caffeyl alcohol (MNXM739671; chebi:31334), C9H10O3, charge 0, SMILES OC/C=C/C1=CC=C(O)C(O)=C1
EC numbers: 1.1.1.195 (cinnamyl-alcohol dehydrogenase)

The same reaction in each source database:
- KEGG R06571 (cinnamyl-alcohol:NADP+ oxidoreductase): Caffeic aldehyde + NADPH + H+ <=> Caffeyl alcohol + NADP+
- Rhea 45728: (E)-caffeyl alcohol + NADP(+) = (E)-caffeyl aldehyde + NADPH + H(+)
- SABIO-RK 6146: H+ + NADPH + Caffeic aldehyde = NADP+ + Caffeyl alcohol
- ModelSEED rxn04425 (cinnamyl-alcohol:NADP+ oxidoreductase; R06571): NADPH + H+ + Caffeyl aldehyde = NADP + Caffeyl alcohol
